MNXR145374: L-amino acid ligase (L-serylglycine)

Reaction: Ser-Gly + H(+) + ADP + phosphate = glycine + ATP + L-serine
Mass and charge balanced.
Compounds:
- Ser-Gly (MNXM1371767; chebi:74814), C5H10N2O4, charge 0, SMILES N[C@@H](CO)C(=O)NCC(=O)O
- H(+) (MNXM1; mnx:PROTON), H, charge 1, SMILES [H+]
- ADP (MNXM40333; chebi:456216), C10H12N5O10P2, charge -3, SMILES NC1=NC=NC2=C1N=CN2[C@@H]1O[C@H](COP(=O)([O-])OP(=O)([O-])[O-])[C@@H](O)[C@H]1O
- phosphate (MNXM9; chebi:43474), HO4P, charge -2, SMILES [H]OP(=O)([O-])[O-]
- glycine (MNXM29; chebi:57305), C2H5NO2, charge 0, SMILES [NH3+]CC(=O)[O-]
- ATP (MNXM3; chebi:30616), C10H12N5O13P3, charge -4, SMILES NC1=NC=NC2=C1N=CN2[C@@H]1O[C@H](COP(=O)([O-])OP(=O)([O-])OP(=O)([O-])[O-])[C@@H](O)[C@H]1O
- L-serine (MNXM737787; chebi:33384), C3H7NO3, charge 0, SMILES [NH3+][C@@H](CO)C(=O)[O-]

The same reaction in each source database:
- ModelSEED rxn09919 (L-amino acid ligase (L-serylglycine); LAAL3): ATP + Glycine + L-Serine = ADP + Phosphate + H+ + L-Serylglycine
